Equation: (S)-6-hydroxynicotine + O2 + H2O = 6-hydroxypseudooxynicotine + H2O2
Left side:
- (S)-6-hydroxynicotine [(S)-6-hydroxynicotinium(1+)]: CHEBI:58182; formula C10H15N2O, charge 1; SMILES C[NH+]1CCC[C@H]1c1ccc(O)nc1
- O2 [dioxygen]: CHEBI:15379; formula O2, charge 0; SMILES O=O
- H2O [water]: CHEBI:15377; formula H2O, charge 0; SMILES O
Right side:
- 6-hydroxypseudooxynicotine [6-hydroxypseudooxynicotinium(1+)]: CHEBI:58682; formula C10H15N2O2, charge 1; SMILES C[NH2+]CCCC(=O)c1ccc(O)nc1
- H2O2 [hydrogen peroxide]: CHEBI:16240; formula H2O2, charge 0; SMILES OO
Reaction SMILES (left to right): [H][C@@]1(C2=CN=C(O)C=C2)CCC[NH+]1C.O=O.[H]O[H]>>C[NH2+]CCCC(=O)C1=CN=C(O)C=C1.[H]OO[H]
Status: approved, chemically balanced.

Enzymes curated in Swiss-Prot (2 proteins, 2 organisms):
- Paenarthrobacter nicotinovorans (Arthrobacter nicotinovorans): 6-hlno (Q93NH4; physiological direction left-to-right; experimental; PMID:21383134, PMID:26744768, PMID:28080034, PMID:4965794, PMID:5646150, PMID:5849820)
- Shinella sp. (strain HZN7): nctB (A0A075BSX9; physiological direction left-to-right; experimental; PMID:25002425)

Literature: PMID:40456463, PMID:25002425, PMID:9878353, PMID:26744768, PMID:5646150, PMID:5849820

Enzyme classification: EC 1.5.3.5, (S)-6-hydroxynicotine oxidase
Gene Ontology function: GO:0018531 (S)-6-hydroxynicotine oxidase activity
Cross-references: MetaCyc S-6-HYDROXYNICOTINE-OXIDASE-RXN; KEGG R03202
Comment: Multi-step reaction: RHEA:46976 and RHEA:46996.
Rhea entry RHEA:11880.
